PIC (Transcription PreInitiationComplex)
Signalling relations curated in SPIKE. Organism: Homo sapiens.
Initiation of transcription by RNA polymerase II requires the activities of more than 70 polypeptides. 

- Complex with members: